Palmitoylcarnitine
Homo sapiens, Comparative Toxicogenomics Database, MeSH D010172

Interactions in context:
- GLS protein results in increased chemical synthesis of Palmitoylcarnitine (PMID 31040181)
- PRKAA1 protein results in increased chemical synthesis of Palmitoylcarnitine (PMID 31040181)

Effects on cell and tissue processes:
- [Ribavirin affects amine metabolic process] which results in increased abundance of Palmitoylcarnitine, in Lung, Cell Line, Tumor (PMID 36529159)
- [bisphenol AF affects carnitine metabolic process] which results in decreased abundance of Palmitoylcarnitine, in Hep G2 Cells (PMID 37094511)
- [[Plasticizers co-treated with Cosmetics co-treated with Flame Retardants co-treated with perfluorooctanoic acid co-treated with Phytoestrogens] affects carnitine metabolic process] which affects the abundance of Palmitoylcarnitine, in MCF-7 Cells (PMID 33325755)
- [sodium arsenite affects lipid metabolic process] which results in decreased abundance of Palmitoylcarnitine, in Hep G2 Cells (PMID 38734222)
- [[Polystyrenes results in increased abundance of Microplastics] which affects metabolic process] which results in decreased abundance of Palmitoylcarnitine, in Liver, Epithelial Cells, Cell Line, Transformed (PMID 38065500)
- [CB-839 results in increased positive regulation of transferase activity] which results in increased chemical synthesis of Palmitoylcarnitine, in Mammary Glands, Human, Cell Line, Tumor (PMID 31040181)
- [Zoledronic Acid results in decreased regulation of fatty acid metabolic process] which results in increased abundance of Palmitoylcarnitine, in Kidney Tubules, Proximal, Epithelial Cells, Cell Line (PMID 28871336)
